MNXR193990: reaction in the MetaNetX namespace

Reaction: (17S,18R)-epoxy-(5Z,8Z,11Z,14Z)-eicosatetraenoate (MNXM1368189) + an oxidized flavin (MNXM729100) + H2O (WATER) = (5Z,8Z,11Z,14Z,17Z)-eicosapentaenoate (MNXM727959) + a reduced flavin (MNXM728238) + O2 (MNXM735438)
Not balanced or not checked.
Compounds:
- (17S,18R)-epoxy-(5Z,8Z,11Z,14Z)-eicosatetraenoate (MNXM1368189; chebi:76635), C20H29O3, charge -1, SMILES CC[C@H]1O[C@H]1C/C=C\C/C=C\C/C=C\C/C=C\CCCC(=O)[O-]
- an oxidized flavin (MNXM729100; chebi:60531), C12H8N4O2*, charge -1, SMILES [*]N1C2=CC(C)=C(C)C=C2N=C2C(=O)[N-]C(=O)N=C21
- H2O (WATER; mnx:WATER), H2O, charge 0, SMILES [H]O[H]
- (5Z,8Z,11Z,14Z,17Z)-eicosapentaenoate (MNXM727959; chebi:58562), C20H29O2, charge -1, SMILES CC/C=C\C/C=C\C/C=C\C/C=C\C/C=C\CCCC(=O)[O-]
- a reduced flavin (MNXM728238; chebi:62787), C12H11N4O2*, charge 0, SMILES [*]N1C2=CC(C)=C(C)C=C2NC2=C1NC(=O)NC2=O
- O2 (MNXM735438; chebi:15379), O2, charge 0, SMILES O=O
EC numbers: 1.14.14

The same reaction in each source database:
- MetaCyc RXN66-666: (5Z,8Z,11Z,14Z,17Z)-icosapentaenoate + dioxygen + a reduced [NADPH-hemoprotein reductase] => (17S,18R)-epoxy-(5Z,8Z,11Z,14Z)-icosatetraenoate + H2O + an oxidized [NADPH-hemoprotein reductase]
